Pathway figure: Pathogenicity regulatory pathway of M
Paper: Tools to kill: Genome of one of the most destructive plant pathogenic fungi Macrophomina phaseolina. Md Shahidul Islam, et al. BMC Genomics. 2012;13:493-493. PMC3477038, F5
Candidate Homo sapiens genes, from OCR of the figure and alias matching: IFT172, SCGB2A2, GLO1, RPS27, DDIT4, RGS1, BUB1B

Caption: Pathogenicity regulatory pathway of M. phaseolina. Dotted line, Regulation; Solid line (gray), Molecular transport; Solid line (yellow-green), Protein modification.
